MIBiG BGC0002517: tripartilactam, niizalactam C

Organism: Streptomyces sp. (NCBI taxon 1931)
Biosynthetic class: PKS
Locus: MN305323.1, positions 1-73855. Evidence linking the locus to the compound: Knock-out studies
Annotation: completeness unknown, quality questionable.

Compounds
- tripartilactam: bioactivity: inhibitor
- niizalactam C: SMILES C[C@H]\1CNC(=O)CC(=O)/C=C/C(=C/[C@@H]2[C@H](C=C[C@@H]3[C@H]2[C@H]([C@@H]([C@@H](C3=O)O)O)O)/C(=C/C=C/C=C1)/C)/C; bioactivity: inhibitor; database ids npatlas:NPA005723

Genes, in cluster order
- triB (QGA70077.1): LuxR family transcriptional regulator. predicted role: regulatory
- triA2 (QGA70078.1): type I polyketide synthase. predicted role: biosynthetic; domain order PKS_KS(Modular-KS) - PKS_AT - PKS_DH - PKS_KR - PKS_PP - PKS_KS(Modular-KS) - PKS_AT - PKS_DH - PKS_KR - ACP - PKS_Docking_Cterm
- triA1 (QGA70079.1): type I polyketide synthase. predicted role: biosynthetic; domain order ACP - PKS_KS(Modular-KS) - PKS_AT - PKS_DH - PKS_KR - PKS_PP - PKS_KS(Modular-KS) - PKS_AT - PKS_DH - PKS_KR - PKS_PP - PKS_Docking_Cterm
- triC (QGA70080.1): glutamate mutase E-chain
- triD (QGA70081.1): glutamate mutase S-chain
- triE (QGA70082.1): decarboxylase. predicted role: biosynthetic, additional; domains Orn_DAP_Arg_deC, Orn_Arg_deC_N
- triF (QGA70083.1): ATP-dependent ligase. predicted role: biosynthetic, additional; domain order AMP-binding
- triG (QGA70084.1): ATP-dependent ligase. predicted role: biosynthetic, additional; domain order AMP-binding
- triH (QGA70085.1): acyl carrier protein. predicted role: biosynthetic, additional; domain order PP-binding
- triI (QGA70086.1): acyl transferase. predicted role: biosynthetic, additional; domain order PKS_AT
- triJ (QGA70087.1): peptidase. predicted role: biosynthetic, additional; domains PF00561, Abhydrolase_6
- triK (QGA70088.1): cytochrome P450. predicted role: biosynthetic, additional; domains p450
- triL (QGA70089.1): cytochrome P450. predicted role: biosynthetic, additional; domains p450
- triM (QGA70090.1): ferredoxin. predicted role: other
- triN (QGA70091.1): putative oxidoreductase. predicted role: biosynthetic, additional; domain order PKS_KR
- triO (QGA70092.1): thioesterase. predicted role: biosynthetic, additional; domain order Thioesterase
- triP (QGA70093.1): LuxR family transcriptional regulator. predicted role: regulatory
- triQ (QGA70094.1): histidine kinase. predicted role: regulatory
- triR (QGA70095.1): ABC transporter permease
- triS (QGA70096.1): ABC transporter. predicted role: transport
- triT (QGA70097.1): hypothetical protein
- triA6 (QGA70098.1): type I polyketide synthase. predicted role: biosynthetic; domain order PKS_KS(Modular-KS) - PKS_AT - PKS_PP - Thioesterase
- triA5 (QGA70099.1): type I polyketide synthase. predicted role: biosynthetic; domain order PKS_Docking_Nterm - PKS_KS(Modular-KS) - PKS_AT - PKS_DH - PKS_KR - ACP - PKS_KS(Modular-KS) - PKS_AT - PKS_DH - PKS_KR - PKS_PP - PKS_KS(Modular-KS) - PKS_AT - PKS_DH - PKS_KR - ACP - PKS_Docking_Cterm
- triA4 (QGA70100.1): type I polyketide synthase. predicted role: biosynthetic; domain order PKS_Docking_Nterm - PKS_KS(Modular-KS) - PKS_AT - PKS_KR - PKS_PP - PKS_Docking_Cterm
- triA3 (QGA70101.1): type I polyketide synthase. predicted role: biosynthetic; domain order PKS_Docking_Nterm - PKS_KS(Modular-KS) - PKS_AT - PKS_DH - PKS_KR - PKS_PP - PKS_Docking_Cterm

References: PMID 31899637